References for The Temporizin (TPZ) Family (TC 1.D.133)
=======================================================

Souza, A.L., R.X. Faria, K.S. Calabrese, D.J. Hardoim, N. Taniwaki, L.A. Alves, and S.G. De Simone. (2016). Temporizin and Temporizin-1 Peptides as Novel Candidates for Eliminating Trypanosoma cruzi. PLoS One 11: e0157673.